Ndufs1 (MGI:MGI:2443241)
GO-CAM causal activity model. Organism: Mus musculus.

Other statements:
- Ndufs1 (located in mitochondrion (part of brain)) [high throughput direct assay: PMID 14651853]
- Ndufs1 (located in mitochondrion (part of heart)) [high throughput direct assay: PMID 14651853]
- Ndufs1 (located in mitochondrion (part of liver)) [high throughput direct assay: PMID 14651853]
- Ndufs1 (located in mitochondrion (part of metanephros)) [high throughput direct assay: PMID 14651853]
- Ndufs1 (located in mitochondrion) [high throughput direct assay: PMID 18614015]